Relations of Homo sapiens C5AR1 in PhosphoSitePlus, through Pathway Commons

C5AR1 has its phosphorylation controlled by PRKCA [PMID 7642584, 10636859, 12464600, 17145764, 20058876, 23911959 and 3 more]; PRKCB [PMID 7642584, 10636859, 12464600, 17145764]; PRKCD [PMID 7642584, 10636859, 12464600, 17145764]; PRKCG [PMID 7642584, 10636859, 12464600, 17145764].